# BioQ regulon

Organism: Nocardia farcinica IFM 10152
Source: RegPrecise 3
Regulator type: Transcription factor
Regulation mode: repressor
Size: 5 genes in 4 operons
Method: comparative genomics reconstruction; positions are relative to the first gene's start codon

Regulated operons:
Operon bioQ
  Site: CTTGAACGGTGTTCAGG at -65 (score 5.9)
  bioQ (nfa18310): biotin repressor, TetR family
Operon bioF-bioD
  Site: CCTGAACGGTGTTCAAG at -31 (score 5.9)
  bioF (nfa18190): 8-amino-7-oxononanoate synthase
  bioD (nfa18200): dethiobiotin synthetase
Operon bioA
  Site: CTTGAACACTGTTCAAG at -60 (score 6.1)
  bioA (nfa18180): adenosylmethionine-8-amino-7-oxononanoate aminotransferase
Operon bioB
  Site: CCTGAACACCGTTCAAG at -85 (score 5.9)
  bioB (nfa18320): biotin synthase

Biological process: Biotin biosynthesis
Effector: Biotin
Regulator family: TetR
Regulator locus tag: nfa18310
Regulog: BioQ - Actinomycetales
